Equation: 3-(methylsulfanyl)acryloyl-CoA + 2 H2O = methanethiol + acetaldehyde + CO2 + CoA
Left side:
- 3-(methylsulfanyl)acryloyl-CoA [3-(methylthio)acryloyl-CoA(4−)]: CHEBI:84994; formula C25H36N7O17P3S2, charge -4; SMILES CS/C=C/C(=O)SCCNC(=O)CCNC(=O)[C@H](O)C(C)(C)COP(=O)([O-])OP(=O)([O-])OC[C@H]1O[C@@H](n2cnc3c(N)ncnc32)[C@H](O)[C@@H]1OP(=O)([O-])[O-]
- 2 x H2O [water]: CHEBI:15377; formula H2O, charge 0; SMILES O
Right side:
- methanethiol: CHEBI:16007; formula CH4S, charge 0; SMILES CS
- acetaldehyde: CHEBI:15343; formula C2H4O, charge 0; SMILES CC=O
- CO2 [carbon dioxide]: CHEBI:16526; formula CO2, charge 0; SMILES O=C=O
- CoA [coenzyme A(4−)]: CHEBI:57287; formula C21H32N7O16P3S, charge -4; SMILES CC(C)(COP(=O)([O-])OP(=O)([O-])OC[C@H]1O[C@@H](n2cnc3c(N)ncnc32)[C@H](O)[C@@H]1OP(=O)([O-])[O-])[C@@H](O)C(=O)NCCC(=O)NCCS
Reaction SMILES (left to right): CS/C=C/C(=O)SCCNC(=O)CCNC(=O)[C@H](O)C(C)(C)COP(=O)([O-])OP(=O)([O-])OC[C@H]1O[C@@H](N2C=NC3=C2N=CN=C3N)[C@H](O)[C@@H]1OP(=O)([O-])[O-].[H]O[H].[H]O[H]>>CS.[H]C(C)=O.O=C=O.CC(C)(COP(=O)([O-])OP(=O)([O-])OC[C@H]1O[C@@H](N2C=NC3=C2N=CN=C3N)[C@H](O)[C@@H]1OP(=O)([O-])[O-])[C@@H](O)C(=O)NCCC(=O)NCCS
Status: approved, chemically balanced.

Enzymes curated in Swiss-Prot (1 proteins, 1 organisms):
- Ruegeria pomeroyi (strain ATCC 700808 / DSM 15171 / DSS-3) (Silicibacter pomeroyi): dmdD (Q5LLW6; physiological direction left-to-right; experimental; PMID:21562561, PMID:23704947)

Literature: PMID:23704947, PMID:21562561

Enzyme classification: EC 4.2.1.155, methylthioacryloyl-CoA hydratase
Cross-references: MetaCyc RXN-12573; KEGG R10936
Comment: Multi-step reaction: RHEA:45148 + RHEA:45152 + RHEA:45156 + RHEA:45160.
Rhea entry RHEA:45144.
